MNXR147474: reaction in the MetaNetX namespace

Reaction: UDP + N-acetyl-D-glucosaminyllipopolysaccharides = UDP-N-acetyl-alpha-D-glucosamine + Lipopolysaccharide
Not balanced or not checked.
EC numbers: 2.4.1

The same reaction in each source database:
- SABIO-RK 2035: UDP-N-acetyl-D-glucosamine + Lipopolysaccharide = UDP + N-Acetyl-D-glucosaminyllipopolysaccharide
